Disease: Viral myocarditis
KEGG disease H00295
Category: Cardiovascular disease

Myocarditis is clinically defined as cardiac disease associated with inflammation of the myocardium and necrosis and/or degeneration of adjacent myocytes in the absence of an ischemic event. Most often, myocarditis results from common viral infections; less commonly, specific forms of myocarditis may result from other pathogens, toxic or hypersensitivity drug reactions, giant-cell myocarditis, or sarcoidosis. More than 20 common viruses, including coxsackieviruses, adenoviruses, influenza viruses, cytomegaloviruses, and human immunodeficiency virus, have been associated with myocarditis in humans. However, coxsackieviruses are considered the dominant cause of myocarditis, particularly in neonates and young children. After the acute phase caused by direct cytopathic effects of the virus, a small proportion of patients subsequently develop autoimmune- mediated, chronic myocarditis, accompanied by circulating autoantibodies to cardiac myosin and other heart antigens, which can sometimes lead to heart failure and death associated with dilated cardiomyopathy (DCM). Genetic linkage between susceptibility to myocarditis/DCM and the major histocompatibility complex (MHC) genes has been reported in both humans and experimentally induced mouse models.

[Pathogens]
* Enteroviruses
* Adenoviruses
* Cytomegalovirus
* Parvovirus
* Hepatitis B and C
* HIV
* Human herpes viruses
* Influenza viruses

[Disease pathway maps]
* Viral myocarditis (hsa05416)

[Classification]
* Human diseases in ICD-11 classification > 11 Diseases of the circulatory system > Diseases of the myocardium or cardiac chambers > BC42  Myocarditis

[Cross-references]
* ICD-11: BC42.1

[References]
* Portig I et al. HLA-DQB1* polymorphism and associations with dilated cardiomyopathy, inflammatory dilated cardiomyopathy and myocarditis. Autoimmunity 42:33-40 (2009) PMID:19127454 [gene]
* Li HS et al. Genetic complexity of autoimmune myocarditis. Autoimmun Rev 7:168-73 (2008) PMID:18190873 [gene]
* Fairley CK et al. The organisms reported to cause infective myocarditis and pericarditis in England and Wales. J Infect 32:223-5 (1996) PMID:8793712
* Dennert R et al. Acute viral myocarditis. Eur Heart J 29:2073-82 (2008) PMID:18617482 [env_factor]
